MNXR169223: reaction in the MetaNetX namespace

Reaction: N-acetylneuraminate (MNXM1106046) + a ganglioside GD1a (MNXM147033) = a ganglioside GT1a (MNXM162656) + H2O (WATER)
Mass and charge balanced.

The same reaction in each source database:
- Rhea 48472: a ganglioside GT1a + H2O = a ganglioside GD1a + N-acetylneuraminate
